Curated chemical-gene interactions, Comparative Toxicogenomics Database
Organism: Homo sapiens

The compound results in increased expression of mRNA:
- AADACL3, ABCA1, ABCA13, ABCA8, ABCC4, ABCC9, ABCD1, ABCD3, ABHD3, ABHD6, ABI3BP, ABLIM3, ABR, ABRACL, ACADSB, ACADVL, ACBD6, ACBD7, ACOT8, ACP3, ACSL6, ACVR1C, ACYP1, ADAM28, ADAMTS10, ADAMTS14, ADAMTS2, ADAMTS5, ADAMTSL1, ADCY8, ADCYAP1, ADGRF5, ADGRL4, ADH4, ADM, ADPRH, ADPRS, ADRB2, AGGF1, AGO2, AGTR1, AHCY, AHDC1, AIF1, AIRIM, AK5, AK7, AKAP17A, AKAP8, AKR1B1, AKR1B10, AKR1B15, AKR1C2, AKR7A3, ALDH1A2, ALDH1A3, ALDOB, ALG1L2, ALS2CL, AMIGO2, AMIGO3, AMPD2, AMPD3, ANGPTL4, ANGPTL6, ANK2, ANK3, ANKRD27, ANKRD30A, ANKRD37, ANKRD44, ANKRD52, ANLN, ANO2, ANO6, ANPEP, ANTKMT, ANXA10, AOX1, AP1S1, APBA1, APBB1IP, APBB2, APH1B, APOB, AQP11, AQP3, ARFGEF3, ARHGAP17, ARHGAP22, ARHGAP26, ARHGAP29, ARHGEF10, ARHGEF11, ARHGEF2, ARHGEF3, ARL4C, ARMC6, ARPC5L, ARSH, ART3, ASB1, ASCL2, ASPM, ATAD2, ATAD5, ATF3, ATG16L1, ATG4B, ATIC, ATP10D, ATP13A2, ATP13A3, ATP13A5-AS1, ATP1A1, ATP2B1, ATP8A1, ATR, AURKA, AURKB, AVIL, AXL, B3GAT1, B4GALNT4, B4GALT6, BAHD1, BBX, BCL2L1, BCL2L11, BCL2L14, BCL2L15, BCR, BDH1, BDNF, BEAN1, BIN1, BIRC6, BLNK, BMPER, BNC1, BRCA2, BRD1, BRINP2, BRPF1, BTBD17, BTBD18, BTBD8, BTC, BTG2, BTN2A3P (PMID 37199045)
- BUB1, BUB1B, BUD31, BZW2, C11orf68, C12orf42, C12orf60, C14orf39, C17orf58, C18orf54, C18orf63, C19orf12, C1orf105, C1orf35, C1orf52, C2orf80, C3orf18, C3orf62, C5, C8orf33, C9orf152, C9orf72, CA12, CA6, CACNA1A, CACNA1D, CAD, CALB2, CALHM6, CALML3, CALML6, CAMKMT, CARD19, CARHSP1, CASP1, CASQ2, CAT, CBR3, CC2D1A, CCDC13, CCDC136, CCDC169-SOHLH2, CCDC172, CCDC191, CCDC34, CCDC59, CCDC85A, CCHCR1, CCL16, CCL8, CCM2, CCNA2, CCNB1, CCNB2, CCND1, CCNE2, CCNJ, CCR7, CCSAP, CD19, CD274, CD40, CD80, CD82, CD83, CD8B, CD9, CD96, CDC20, CDC25C, CDC34, CDC42EP4, CDC6, CDCA2, CDCA5, CDCA8, CDCP1, CDH10, CDH19, CDH4, CDHR5, CDK5RAP2, CDKN2AIP, CDKN3, CDS1, CDT1, CDX2, CEL, CELF2, CENPA, CENPF, CENPH, CENPK, CENPL, CEP128, CEP20, CEP43, CEP55, CEP76, CEP83, CEP85L, CEP97, CERKL, CERS3, CFAP184, CFAP20DC, CFAP210, CFAP43, CFAP46, CFAP54, CFAP91, CFC1, CGAS, CGREF1, CHCHD1, CHIC1, CHORDC1, CHRDL1, CHRM3, CHST11, CHST3, CHTOP, CIAO3, CIB1, CIP2A, CKAP2, CKAP2L, CKS1B, CKS2, CLCF1, CLDN1, CLDN11, CLDN12, CLDN2, CLEC12A, CLEC1B, CLEC2A, CLEC2B, CLGN, CLIC2, CLIC6, CLK4, CLN8, CLUH, CNMD, CNRIP1, CNTN1, COL10A1, COL27A1, CPAMD8 (PMID 37199045)
- CPAP, CPED1, CPLANE1, CPNE2, CPT1A, CRACD, CRACDL, CRAMP1, CREBZF, CRELD2, CRHBP, CRKL, CRTAC1, CRTAM, CRY2, CRYBB1, CSAG3, CSMD2, CSN1S1, CTPS1, CTSC, CXADR, CXCL8, CYB561, CYLC2, CYP20A1, CYP24A1, CYP2F1, CYSLTR2, DAXX, DAZ3, DCAF4, DCT, DDC, DDIT3, DEFB106A, DEFB116, DENND11, DENND2D, DENND4A, DENND4B, DEPDC1, DESI1, DGKI, DGLUCY, DHX33, DIAPH1, DIO3, DIRAS3, DKK1, DLAT, DLGAP5, DLX1, DMC1, DMGDH, DNAAF5, DNAH5, DNAJA4, DNAJB9, DNAJC14, DNAJC25, DNAJC9, DNER, DNM1L, DNM2, DNMBP, DNMT3B, DOC2A, DOCK10, DOCK9, DOHH, DOK7, DPF3, DPH3P1, DPP10, DRAXIN, DRC12, DRC2, DRC4, DRP2, DSCC1, DSP, DTL, DTX4, DUS3L, DUSP1, DUSP10, DUSP16, DUSP26, DUSP5, DUSP6, DUSP7, DYNC1H1, DYRK3, E2F3, E2F7, E2F8, EAF2, EBF1, EBLN2, ECHDC1, ECM1, ECPAS, ECT2, EDC4, EDEM1, EDNRB, EDRF1, EEIG2, EFNA2, EIF1AD, EIF2S2, EIF4G1, ELK3, ELMOD3, EMB, EMC8, EML1, EMP1, ENO4, ENOX1, ENPP1, EPAS1, EPN3, EPO, EPS15L1, ERICH1, ERO1A, ERO1B, ESCO1, ESPNL, ETFDH, ETHE1, ETV3, ETV4, EVI5, EXO1, EXOSC6, EZH2, F10, F13B, F2RL1, F2RL2, F5, FABP2, FABP3, FABP4, FABP5, FADS2, FAM111B (PMID 37199045)
- FAM117A, FAM151B, FAM174B, FAM178B, FAM193B, ZBED8, MIMS1, FAM216A, FAM227A, FAM43A, FAM50A, RUMY2, RUMY4, SACK1D, FANCD2, FANCI, FAP, FAR2, FASN, FBRS, FBXL14, FBXO5, FBXW4, FCER1A, FCGBP, FEN1, FFAR3, FGD2, FGD4, FGD6, FGF1, FGF16, FGF5, FGF9, FGL2, FICD, FKBPL, FLI1, FLNA, FLOT1, FLOT2, FLYWCH1, FOSB, FOSL1, FOXC2, FOXI2, FOXM1, FOXN2, FOXN4, FOXO4, FOXP3, FRMD6, FSD1L, FXN, FXYD5, FZD2, FZD9, GABRA5, GABRA6, GAD1, GAD2, GAL, GALNT14, GALNT17, GALNT6, GALNTL6, GANC, GAS2L3, GATA2, GATAD2A, GBP3, GCLM, GCNA, GDF15, GDNF, GEM, GEMIN4, GET1, GFPT2, GGT2P, GID4, GINS3, GIPC1, GJC1, GJD2, GJD4, GLCCI1, GLMN, GLRX, GLYATL1, GMNC, GMPPB, GNA15, GNAT2, GNG10, GNMT, GOLGA3, GOLGA4, GOLGA6B, GON7, GPAT3, GPATCH2, GPNMB, GPR137B, GPR160, GPR3, GPR55, GPR65, GPSM1, GRAMD2B, GRB10, GRB14, GREM1, GREM2, GRIN2A, GRK2, GRK6, GRM6, GRM7, GSDMD, GSG1, GSTO1, GTF2H3, GTPBP3, GYPA, H1-5, H1-6, H1-7, H2AC11, H2AC14, H2AC21, H2AC4, H2AC8, H2AX, H2BW2, H3C11, H3C13, H3C2, H3C6, H3C8, H4C13, HABP4, HACD4, HAP1, HAS2, HAS3, HASPIN, HBE1, HCAR1, HEATR5A (PMID 37199045)
- HECW1, HELQ, HERC2P3, HERC3, HES4, HGS, HGSNAT, HHAT, HHEX, HHIP, HIF3A, HIPK1, HJURP, HKDC1, HLA-DOA, HLTF, HMBS, HMG20A, HMGA1, HMMR, HMOX1, HNF1B, HNF4G, HNRNPCL4, HNRNPF, HNRNPH1, HOMER3, HOXA7, HOXB2, HOXC13, HPCAL1, HRH1, HSFX1, HSP90B1, HSPA6, HSPH1, HTATIP2, HTR1D, HYLS1, HYOU1, IAPP, ICA1, IER2, IFNL3, IKBKB, IKZF3, IL13RA2, IL18, IL1A, IL1B, IL33R, IL36R, IL31RA, IL6, IL7R, IMP4, INA, INCENP, INO80, INPP5K, INSR, INSYN2B, IPPK, IQCF3, IRAK2, IRF1, IRF2, IRX3, IRX5, ISLR2, ITGA2, ITGB6, ITPA, ITPKC, ITPR3, ITPRID2, ITPRIPL2, IZUMO1, JAK2, JMJD1C, JMJD6, JUN, KANK1, KAT5, KATNA1, KCNA2, KCNA4, KCND2, KCNG1, KCNH6, KCNIP3, KCNJ2, KCNJ8, KCNN4, KCNQ5, KCNT1, KCTD8, KDM5A, KERA, KIAA0513, KIAA1549L, KIF11, KIF14, KIF15, KIF16B, KIF18B, KIF20A, KIF20B, KIF21A, KIF22, KIF23, KIF2C, KIF4A, KIFC1, KIN, KIRREL2, KIRREL3, KITLG, KLF10, KLF4, KLHDC4, KLHL29, KLHL3, KLHL41, KLHL9, KLRC2, KMT2D, KNCN, KNSTRN, KNTC1, KRABD1, KRABD5, KRT6C, KRTAP2-3, KRTAP5-AS1, KRTAP9-4, KSR2, L3MBTL1, L3MBTL4, LACC1, LACTB2, LAMA3, LAMC2, LAMC3, LAMP3, LARGE2, LAS1L, LCP1, LEKR1, LGALS4 (PMID 37199045)
- LIF, LILRB5, LIMD1, LIN9, LINC00311, LINC00504, LINC01140, LINC01270, LINC01587, LINC02694, LINC02915, LINC03009, LINC03040, LINS1, LIPA, LIPT1, SOFU1, LMBR1, LMNB1, LPAR5, LPCAT1, LPIN1, LPXN, LRATD1, LRP8, LRRC20, LRRC23, LRRC3C, LRRC49, LRRC8C, LRRD1, LSAMP, LSM11, LSM4, LSM8, LTN1, LTO1, LY6G6D, LY96, LYSMD3, LYVE1, MAB21L3, MACIR, MAD2L1, MAFF, MAFK, MAGEE1, MAK, MAL2, MALL, MAMSTR, MAN1C1, MANSC1, MAP2, MAP2K3, MAP3K10, MAP3K14, MAP3K3, MAP3K6, MAP4K1, MARCHF3, MARCHF4, MBLAC2, MBP, MC4R, MC5R, MCF2, MCM6, MCTP1, MCTP2, MEA1, MECOM, MED14OS, MED29, MEDAG, MELK, MEPE, MERTK, MEX3B, MFAP5, MFSD2A, MFSD6, MGAM, MGAT4C, MGAT5, MGLL, MGST1, MICAL2, MICB, MICOS10-NBL1, MICOS13, MICU3, MID1IP1, MIEF1, MKI67, MKKS, MLLT3, MLPH, MLX, MLXIP, MMP1, MMP13, MMP16, MMP9, MOGAT1, MOK, MORN3, MOSMO, MPHOSPH6, MPP4, MRGPRD, MROH1, MRPL13, MRPL44, MRPL48, MRPL55, MRPS12, MRPS30, MRTO4, MS4A4E, MSANTD2, MSANTD3, MSL2, MST1, MT1A, MT1E, MT1G, MT1L, MT1M, MT1X, MT2A, MTCL2, MTFR1, MTM1, MTMR14, MUC13, MUC2, MUC22, MUC7, MXD1, MXD4, MYB, MYBL1, MYBL2, MYC, MYO10, MYO5A, MYRF, N4BP2, NAA10 (PMID 37199045)
- NAALADL1, NALF2, NAP1L2, NAPSA, NAT1, NAV3, NBN, NCAM1, NCAPG, NCAPG2, NCAPH, NCEH1, NCF2, NCKAP5, NCR3LG1, NDC80, NDUFB7, NDUFV3, NEBL, NEDD4, NEIL1, NEIL3, NEK2, NELL1, NELL2, NET1, NETO1, NETO2, NEUROD6, NFKBID, NHSL2, NIBAN2, NINL, NIPAL1, NIPAL3, NKX3-1, NLRC5, NLRP10, NMNAT2, NMRAL1, NMS, NMUR2, NOC4L, NOG, NOL4, NOL6, NOP14, NOPCHAP1, NOS1, NOTUM, NPC1, NPHP1, NPIPB6, NPIPB8, NPM2, NPNT, NPR1, NR1D1, NR4A2, NRG4, NRIP3, NRP1, NSMAF, NSUN6, NT5C, NT5E, NTAN1, NTN4, NTNG1, NUAK2, NUDC, NUF2, NUP153, NUP155, NUP205, NUP37, NUP58, NUSAP1, OAF, OAZ1, OCIAD2, OCLN, ODAPH, OGDHL, OLFML2B, OLR1, OMG, ONECUT1, ONECUT3, OPCML, OPRL1, OR10K2, OR10S1, OR11H1, OR2C1, OR2D2, OR2J2, OR2K2, OR2L13, OR2T27, OR2T33, OR2T5, OR4A8, OR4C12, OR4F17, OR4Q2, OR51A2, OR52E4, OR52I1, OR52N1, OR56A4, OR5A2, OR5D13, OR5D14, OR5D16, OR5F1, OR5J2, OR5K2, OR5K4, OR5M10, OR6Q1, OR7E85BP, OR8B2, OR8H2, OR8H3, ORC1, ORC6, OSBPL3, OSGEPL1, OSGIN1, OSMR, OTOR, OTUB1, OVOL2, OXCT2P1, P3H3, PACC1, PAEP, PAK3, PAQR5, PARD3B, PARM1, PARP12, PARP15, PARPBP, PARS2, PATE3, PATZ1, PBK, PCDH11X (PMID 37199045)
- PCDH9, PCDHB6, PDCD1LG2, PDCD7, PDE10A, PDE9A, PDGFA, PDIA4, PDIK1L, PDK4, PDPR, PDS5B, PEAR1, PEBP4, PGAM4, PGAP6, PGM2L1, PGR, PGS1, PHF19, PHF7, PHLDA1, PHLDA2, PID1, PIERCE1, PIK3AP1, PITPNC1, PKD1L2, PKHD1L1, PKP4, PLA2G4A, PLAG1, PLAT, PLAU, PLAUR, PLCB1, PLD1, PLEKHA2, PLEKHG4, PLEKHG4B, PLIN2, PLK1, PLK4, PMAIP1, PNKP, PNMA3, PNP, PNPLA3, PNPLA8, POC1A, POGZ, POLE2, POLR1G, POLR2J3, POLR3G, POLR3K, POTEB, POTEC, POTEI, POU4F1, PPARG, PPIE, PPIF, PPL, PPP1R11, PPP1R15A, PPP1R18, PPP6R1, PPRC1, PRC1, PREX1, PRIM1, PRKAR1B, PRKCH, PROCR, PRPF19, PRR11, PRR12, PRR16, PRR35, PRRG3, PRRT2, PRSS56, PRXL2B, PSD4, PSG3, PSKH1, PSMB8-AS1, PSMC3IP, PSMC6, PSTPIP2, PTGES2, PTGFR, PTGS2, PTHLH, PTPRE, PTPRN, PTPRR, PTX3, PUDP, PWP2, QPCTL, RAB11FIP3, RAB27B, RAB28, RAB29, RAB8B, RAC2, RAC3, RACGAP1, RAD21L1, RAD23B, RAD51B, RAD52, RAD9A, RADIL, RAG1, RAI1, RALGPS2, RAMP3, RARA, RASA3, RASAL3, RBCK1, RBM45, RBMXL3, RBP5, RCL1, RCVRN, RDH10, RDH10-AS1, REM1, RENBP, RESF1, RETREG2, RFC3, RFC5, RFESD, RFX4, RGMB, RGS17, RGS3, RGS6, RHBDF2, RHBDL3, RHEBL1, RHOH, RILP, RIPOR2, RMP24 (PMID 37199045)
- RNF111, RNF128, RNFT2, ROPN1L, ROR1-AS1, RPAP2, RPIA, RPL12, RPL7A, RPP14, RPP21, RPS6KA1, RPS6KA4, RPTOR, RRAD, RRBP1, RRM2, RRP12, RRS1, RSRP1, RTTN, RUFY1, RXFP3, S100A5, S1PR1, SAG, SALL1, SALL2, SAMD11, SCARA3, SCARB1, SCG5, SDR16C5, SDR42E1, SDR42E2, SEC11C, SEC16B, SEC24A, SELENOI, SELENOK, SELENOS, SEMA3A, SEMA7A, SEPTIN1, SEPTIN10, SEPTIN4, SERPINA9, SERPINB2, SERPINB7, SERPINE2, SERTAD3, SETD3, SF3B5, SFMBT2, SFR1, SFTA3, SGK3, SGMS2, SGO1, SGSH, SH2B1, SH2B3, SH2D1A, SH3BGRL2, SH3BP5, SH3BP5L, SH3RF1, SHANK2-AS3, SHC3, SHCBP1, SHISA2, SHOX, SHROOM2, SIGLEC11, SIM2, SIMC1, SIPA1, SIPA1L3, SKA1, SKA3, SKI, SKOR1, SKP2, SLC10A2, SLC10A5, SLC11A2, SLC12A7, SLC14A1, SLC16A12, SLC19A1, SLC1A1, SLC1A2, SLC1A3, SLC20A1, SLC22A16, SLC25A1, SLC25A22, SLC25A37, SLC25A51, SLC26A4, SLC2A6, SLC2A8, SLC30A5, SLC32A1, SLC36A4, SLC38A8, SLC47A2, SLC66A1LP, SLC6A1, SLC6A11, SLC6A12, SLC6A13, SLC6A15, SLC9A7, SLCO4C1, SLFN11, SLIRP-OT1, SLURP1, SMAGP, SMC6, SMIM10L2A, SMIM29, SMOX, SMURF2, SMYD3, SNIP1, SNRPC, SNX10, SOCS6, SOD2, SORBS3, SORL1, SOX21, SOX8, SP100, SPANXB1, SPATA16, SPATS2, SPC25, SPDYA, SPDYE1, SPDYE5, SPEG, SPG7, SPHK1, SPIB, SPINT3, SPN, SPP1, SPRED2 (PMID 37199045)
- SPRED3, SPRYD4, SPTLC2, SPX, SRC, SRGAP1, SRGN, SRPRB, SRRM3, SRXN1, SS18L2, SSC4D, SSH2, SSNA1, SSPN, ST3GAL6, STAB2, STAMBPL1, STC1, STEAP2, STIL, STK32C, STK35, STS, STX1B, STX3, STXBP5, STXBP6, STYXL1, SUFU, SULF2, SUMF1, SWSAP1, SYK, SYN3, SYNDIG1, SYNE2, SYT4, TAAR1, TAAR8, TAB1, TACC3, TACSTD2, TADA1, TAF1, TAF12, TAF1A, TAOK2, TAP2, TAS2R19, TAS2R60, TAT, TBC1D16, TBC1D24, TBC1D2B, TBC1D3, TBC1D3C, TBC1D3K, TBC1D9, TBCD, TBX3, TBXAS1, TCAP, TCEAL8, TEK, TENT4A, TENT5D, TEX10, TEX101, TFPI, TGFBR3, TGIF1, TGM2, THAP6, THAP8, THG1L, THSD4, THSD7A, TIAL1, TIGD5, TIMELESS, TIMM17A, TIMM8A, TIPARP, TIPRL, TK1, TLL1, TLR1, TM2D2, TM4SF19, TMA16, TMBIM6, TMC1, TMCO4, TMCO5A, TMEM125, TMEM154, TMEM156, TMEM158, TMEM161A, TMEM170A, TMEM171, TMEM174, TMEM178B, TMEM192, TMEM200A, TMEM219, TMEM234, TMEM247, TMEM26, TMEM39B, TMEM53, TMEM72, TMEM97, TMIE, TMIGD1, TMOD1, TNFAIP2, TNFAIP3, TNFRSF21, TNFSF4, TNPO2, TNXA, TNXB, TOB2, TOMM40, TOP2A, TOR4A, TOX2, TP53INP2, TP53TG3B, TP53TG3C, TPBG, TPPP, TPX2, TRAIP, TRAPPC4, TRAT1, TRH, TRHDE, TRHDE-AS1, TRIB1, TRIM17, TRIM38, TRIM43, TRIM47, TRIM49, TRIM55, TRIM9, TRIP13 (PMID 37199045)
- TRMT10B, TRMT13, TRMT2A, TROAP, TRPC7, TRPV2, TSLP, TSPAN7, TSPY8, TSSC4, TTC23, TTC32, TTC36, TTC5, TTC7B, TTK, TTL, TUB, TUBB4B, TUBGCP3, TULP2, TXLNG, TXN, TXNIP, TXNRD1, TYK2, TYMS, TYR, TYW5, UACA, UBASH3B, UBE2S, UBE2T, UBE3A, UBN1, UBR3, UGCG, UHRF2, ULBP2, UNC119B, UNKL, UQCC3, USB1, USP1, USP17L10, USP17L13, USP17L15, USP17L17, USP17L21, USP17L22, USP17L23, USP29, USP37, USP38, USP51, UTP3, UVSSA, UXT-AS1, VDR, VEGFC, VEPH1, VEZT, VGLL1, VIM, VN1R10P, VPREB3, VPS4A, VPS54, VPS8, VPS9D1, VSTM1, VWCE, WASHC4, WDCP, WDHD1, WDR1, WDR18, WDR4, WDR81, WDR83, WDR86, WDR86-AS1, WIPF3, WNK4, WNT10A, WNT5A, WNT5B, WNT7B, WRAP73, XPO5, XRCC2, XRCC4, YARS1, YDJC, ZBED1, ZBTB11, ZBTB21, ZBTB3, ZBTB38, ZBTB43, ZBTB7A, ZC3H12C, ZC3H8, ZC3HAV1, ZCCHC2, ZCCHC4, ZDHHC19, ZDHHC3, ZFAND2A, ZFP30, ZFP36, ZFPM2, ZIC3, ZKSCAN4, ZKSCAN7, ZMIZ2, ZNF197, ZNF213, ZNF229, ZNF239, ZNF26, ZNF274, ZNF324, ZNF345, ZNF35, ZNF354B, ZNF358, ZNF385D, ZNF446, ZNF486, ZNF501, ZNF502, ZNF506, ZNF512, ZNF514, ZNF517, ZNF526, ZNF546, ZNF573, ZNF574, ZNF615, ZNF618, ZNF638, ZNF646, ZNF652, ZNF669, ZNF672, ZNF681, ZNF705B, ZNF707 (PMID 37199045)
- ZNF71, ZNF721, ZNF730, ZNF749, ZNF774, ZNF780A, ZNF785, ZNF786, ZNF792, ZNF8, ZNF823, ZNF835, ZNF891, ZPR1, ZSCAN20, ZW10 (PMID 37199045)

The compound results in decreased expression of mRNA:
- FABP7, GFAP, S100B (PMID 37199045)

Effects on cell and tissue processes:
- the compound results in decreased cellular metabolic process, in Fetus, Astrocytes, Cells, Cultured (PMID 37199045)
- the compound affects gamma-aminobutyric acid metabolic process, in Fetus, Astrocytes, Cells, Cultured (PMID 37199045)
- [the compound affects gamma-aminobutyric acid metabolic process] which results in increased abundance of gamma-Aminobutyric Acid, in Fetus, Astrocytes, Cells, Cultured (PMID 37199045)

Compound: 2-palmitoylglycerol (MeSH C114956)
